papla-GEM: Selenocompound metabolism
Organism: Papiliotrema laurentii
11 reactions and 10 genes.

- ATP + L-methionine + tRNA(Met) => AMP + diphosphate + Met-tRNA(Met) in the mitochondrion. methionyl-tRNA synthetase (EC 6.1.1.10), encoded by PAPLA_04616. KEGG R03659; MetaNetX MNXR101488;MNXR125385.
- ATP + H+ + sulphate => 5'-adenylyl sulfate + diphosphate in the cytoplasm. sulfate adenylyltransferase (EC 2.7.7.4), encoded by PAPLA_06271. Rhea 18133; KEGG R00529; MetaNetX MNXR104240.
- H+ + NADPH + TRX1 disulphide => NADP(+) + TRX1 in the cytoplasm. thioredoxin reductase (NADPH) (EC 1.8.1.9), encoded by PAPLA_05920. KEGG R02016; MetaNetX MNXR104766.
- H+ + NADPH + TRX1 disulphide => NADP(+) + TRX1 in the mitochondrion. thioredoxin reductase (NADPH) (EC 1.8.1.7, 1.8.1.9), encoded by (PAPLA_00513 and PAPLA_05920) or (PAPLA_00513 and PAPLA_05035).
- 5-methyltetrahydropteroyltri-L-glutamic acid + L-homocysteine => L-methionine + tetrahydropteroyltri-L-glutamic acid in the cytoplasm. 5-methyltetrahydropteroyltriglutamate-homocysteine S-methyltransferase (EC 2.1.1.14), encoded by PAPLA_02319. Rhea 21196; KEGG R04405; MetaNetX MNXR101555;MNXR138611.
- ATP + L-methionine + tRNA(Met) => AMP + diphosphate + Met-tRNA(Met) in the cytoplasm. methionyl-tRNA synthetase (EC 6.1.1.10), encoded by PAPLA_03425. KEGG R03659; MetaNetX MNXR101488;MNXR125385.
- H2O + L-cystathionine => ammonium + L-homocysteine + pyruvate in the cytoplasm. cystathionine b-lyase (EC 4.4.1.8), encoded by PAPLA_02274. Rhea 13965; KEGG R01286; MetaNetX MNXR132627;MNXR138161;MNXR141666.
- 5-methyltetrahydrofolate + L-homocysteine => H+ + L-methionine + THF in the cytoplasm. methionine synthase (EC 2.1.1.14), encoded by PAPLA_02319. Rhea 11172; KEGG R00946; MetaNetX MNXR138591;MNXR139019;MNXR141853.
- H2O + L-cystathionine => 2-oxobutanoate + ammonium + L-cysteine in the cytoplasm. cystathionine g-lyase (EC 4.4.1.1), encoded by PAPLA_02274 or PAPLA_03380. Rhea 14005; KEGG R01001; MetaNetX MNXR97012;MNXR134246.
- L-cysteine + O-acetyl-L-homoserine => acetate + H+ + L-cystathionine in the cytoplasm. cystathionine gamma-synthase (EC 2.5.1.48), encoded by PAPLA_00550. Rhea 30931; KEGG R03217; MetaNetX MNXR95637;MNXR134353.
- L-cysteine + O-succinyl-L-homoserine <=> H+ + L-cystathionine + succinate in the cytoplasm. O-succinylhomoserine lyase (L-cysteine) (EC 4.4.1.1), encoded by PAPLA_00550 or PAPLA_02274 or PAPLA_03380. Rhea 20397; KEGG R03260;R02508; MetaNetX MNXR104380;MNXR107552.